# The Scotin (Shisa-5) Family (TC 8.A.233)

Transporter Classification Database family. Class 8: Accessory Factors Involved in Transport; subclass 8.A: Auxiliary transport proteins.

The Scotin (Shisa-5) Family Scotin (Shisa-5) can induce apoptosis in a caspase-dependent manner and plays a role in p53/TP53-dependent apoptosis. Scotin is a novel p53-inducible proapoptotic protein located in the ER and the nuclear membrane (Bourdon et al. 2002). proposed that SCOTIN impedes the ER-to-Golgi transport through its ability to form biomolecular condensates at the ER membrane (Kim et al. 2023).